mir430c-20 (ZFIN:ZDB-MIRNAG-090929-232)
GO-CAM causal activity model. Organism: Danio rerio.

Annotated activities:
- ZDB-MIRNAG-090929-232 acts causally upstream of or within ventricular system development [genetic interaction: PMID 20448148]